EC 1.14.19.1: stearoyl-CoA 9-desaturase (BRENDA) (part 4 of 17)
Reaction: stearoyl-CoA + 2 ferrocytochrome b5 + O2 + 2 H+ = oleoyl-CoA + 2 ferricytochrome b5 + 2 H2O

Metals and ions:
- enzyme contains active sulfhydryl groups; Gallus gallus, Rattus norvegicus [Prasad 1979]
- no special ion requirement; Psychrobacter urativorans [Foot 1983]
- Cu2+; Gallus gallus [Joshi 1981]
- Fe2+; Gallus gallus, Homo sapiens, Rattus norvegicus [Joshi 1981, Jeffcoat 1977b, Wu 2010, Powell 2010]
- Fe2+ (20-25% stimulation); Psychrobacter urativorans [Foot 1983]
- Fe2+ (SCD-1 has a di-metal catalytic center consisting of two iron cations (in the crystal structures replaced by zinc cations) that are coordinated by histidine residues and a single water molecule); Mus musculus, Homo sapiens [Koeberle 2016]
- Fe2+ (a di-iron center in cofactor cytochrome b5); Mus musculus [Bai 2015]
- Fe2+ (contains a non-heme iron); Gallus gallus, Rattus norvegicus, Helianthus annuus [Prasad 1979, Griffiths 1998]
- Fe2+ (contains one atom of non-heme iron per enzyme molecule, catalytic function); Rattus norvegicus [Strittmatter 1974, Strittmatter 1978, Jeffcoat 1977b]
- Fe2+ (heme and non-heme iron); Homo sapiens [Goren 2008]
- Fe2+ (iron-sulfur protein(s) may act as electron carrier(s) in place of the cytchrome b5 and NADH cytochrome b5 reductase system associated with the mammalian desaturase systems); Fusarium oxysporum [Wilson 1978]
- Fe2+ (required for activity); Mus musculus [Paton 2009]
- Fe2+ (specifically required); Mycolicibacterium phlei [Fulco 1964]
- Fe2+ each subunit of homodimer contains one binuclear non-heme iron active site. The reduced DELTA9-desaturase has two approximately equivalent 5-coordinate irons in a distorted square pyramidal geometry, a two-in-two-out equatorial distortion, the irons are rhombic, weakly antiferromagnetically coupled. Addition of substrate causes dramatic changes, first ion remains 5-coordinate but is distorted toward a trigonal bipyramidal structure, second iron changes to 4-coordinate; Spinacia oleracea [Yang 1999]
- Mg2+; Mus musculus, Homo sapiens [Liu 2007]
- superoxid dismutase (8% stimulation); Fusarium oxysporum [Wilson 1978]
- Zn2+; Gallus gallus [Joshi 1981]
- Zn2+ (20-25% stimulation); Psychrobacter urativorans [Foot 1983]
- Zn2+ (incorporation of zinc instead of iron into the protein is likely an artifact of protein overexpression, and zinc remains the predominant metal species even when the growth media and purification solutions are supplemented with iron. Coordination of both zinc ions is consistent with octahedral geometry with one missing ligand. The nine histidines are highly conserved, and eight of them belong to three histidine-containing motifs (two HXXHH motifs and one HX4H motif in SCD1) that are characteristic of integral membrane desaturases); Mus musculus [Bai 2015]

Activators (+):
- SCD-1 activity is increased in the non-alcoholic human fatty liver, hepatic SCD-1 activity index is positively related to the concebtrations of diacylglycerols; Homo sapiens [Kotronen 2009]
- SCD2 mRNA expression is elevated 44fold in adipose tissue upon feeding mice a high fat diet, whereas SCD1 shows little response; Mus musculus [Christianson 2008]
- desaturase expression is sensitive to hormonal manipulation; Cyprinus carpio [Macartney 1996]
- high carbohydrate diet over weeks increses the stearoyl-CoA desaturase level specifically in contrast to the other lipogenic enzyme which are not upregulated, overview; Homo sapiens [Chong 2008]
- the enzyme expression is increased by feeding of cholesterol and sterculic oil in parallel, enzyme expression levels and metabolic effects, overview; Mesocricetus auratus [Major 2008]
- treatment of rats with 2-(4-chlorophenoxy)-2-methylpropionic acid, i.e. clofibric acid, or feeding of a fat-free diet markedly elevated hepatic activity of SCD by increasing the steady-state level of SCD1 mRNA and enhancing transcriptional rate, metabolic effects, overview; Rattus norvegicus [Toyama 2007]
- 1,10-phenanthroline (26% stimulation); Fusarium oxysporum [Wilson 1978]
- bovine serum albumin; Gallus gallus [Awad 2004b]
- bovine serum albumin (stimulates activity in the microsomal fraction); Rattus norvegicus [Jeffcoat 1977a, Jeffcoat 1977b]
- calf serum; Cyprinus carpio [Macartney 1996]
- catalase (stimulation); Gallus gallus [Sreekrishna 1980]
- cytochrome b5 reductase; Sus scrofa, Rattus norvegicus [Ghesquier 1983, Trueman 2000]
- cytochrome b5 reductase (NADH-dependent); Cyprinus carpio [Trueman 2000]
- cytochrome b5 reductase (NADH-specific, required, EC 1.6.2.2); Rattus norvegicus, Gallus gallus [Oshino 1971, Strittmatter 1974, Jeffcoat 1977a, Prasad 1979]
- cytochrome b5 reductase (flavoprotein); Gallus gallus [Joshi 1981]
- Ferredoxin (in absence loss of desaturase activity); Helianthus annuus [Griffiths 1998]
- ferredoxin oxidoreductase; Helianthus annuus [Griffiths 1998]
- Insulin (causes 5fold increace of activity); Gallus gallus [Jeffcoat 1977b]
- p-Cresol (as well as other phenols, interact with desaturase system causing a stimulation of oxidation of reduced cytochrome b5); Gallus gallus [Sreekrishna 1980]
- protein (basic cytoplasmic protein from rat liver stimulates activity in crude extract, no activity of partially purified enzyme); Rattus norvegicus [Jeffcoat 1977a]
- protein (non-substrate soluble cytosolic protein stimulates); Rattus norvegicus [Jones 1981, Jeffcoat 1977b]
- stearoyl-CoA-binding protein (stimulates activity in the crude microsomal fraction); Rattus norvegicus [Jeffcoat 1977a, Jeffcoat 1977b]
- thyroxine; Gallus gallus [Jeffcoat 1977b]
- triiodothyronine; Gallus gallus [Jeffcoat 1977b]

Inhibitors (-):
- Co2+ has a reducing effect on the DELTA9-desaturase indices [(product of DELTA9-desaturase)/(product of DELTA9-desaturase + substrate of DELTA9-desaturase)] of milk for myristoleic acid, palmitoleic acid, oleic acid, and rumenic acid, there are no differences in DELTA9-desaturase indices between Co2+-EDTA and Co2+-acetate; Bos taurus [Taugbol 2008]
- N-ethylmaleimide and iodoacetamide have no inhibitory effect; Gallus gallus [Prasad 1979]
- administering CoEDTA, ytterbium acetate and chromium-mordanted straw decrease in milk cis-9 10:1/10:0, cis-9 12:1/12:0, cis-9 14:1/14:0, cis-9 16:1/16:0, cis-9 17:1/17:0, cis-9 18:1/18:0 and cis-9,trans-11 conjugated linoleic acid/trans-11 18:1 concentration rations of 44.6,52.7, 58.7, 36.8, 37.2, 44.3 and 43.0%, cows are fed with incremental levels of fish oil; Bos taurus [Shingfield 2006]
- design and synthesis of 1-(4-phenoxypiperidin-1-yl)-2-arylaminoethanone-based inhibitors, overview; Homo sapiens [Zhao 2007]
- design and synthesis of piperidine-aryl urea-based stearoyl-CoA desaturase1 inhibitors, overview; Homo sapiens, Mus musculus [Xin 2008]
- inhibition of SCD1 leads to reduction in lipid accumulation; Mus musculus [Dobrzyn 2006a]
- no inhibition by NS3 protease inhibitor B. Palmitoleic acid or oleic acid treatment rescues SCD inhibitors' antiviral effect; Homo sapiens [Lyn 2014]
- no inhibition of the enzyme by N-[4-methoxyphenyl]retinamide and by non-retinoid RBP4 ligand A1120, RBP4 is a serum retinol-binding protein. The presence of fenretinide or 4-oxo-N-(4-hydroxyphenyl)retinamide leads to 2.7 and 3fold increases in ratio for C16 and C18 ceramides ratio respectively; Homo sapiens [Poliakov 2017]
- not inhibitory: CoA; Gallus gallus [Awad 2004b]
- phenylalanine, indolepyruvic acid and 2-amino-1-phenylethanol show no inhibitory effect; Rattus norvegicus [Scott 1979]
- sulfhydryl compounds; Mycolicibacterium phlei [Fulco 1964]
- synthesis and structure-activity relationships of a series of triazolone derivatives as enzyme inhibitors, overview; Homo sapiens, Mus musculus [Sun 2015]
- (1-[6-[3-(3-hydroxybenzyl)-1,2,4-oxadiazol-5-yl]pyridazin-3-yl]piperidin-4-yl)[2-(trifluoromethyl)phenyl]methanone; Homo sapiens, Rattus norvegicus [Liu 2009]
- (1-[6-[4-(6-fluoro-2,3-dihydro-1H-indol-1-yl)piperidin-1-yl]pyridazin-3-yl]-1H-imidazol-4-yl)methanol; Rattus norvegicus [Yang 2014]
- (1-[6-[4-(6-fluoro-2,3-dihydro-1H-indol-1-yl)piperidin-1-yl]pyridazin-3-yl]-1H-pyrazol-4-yl)methanol; Rattus norvegicus [Yang 2014]
- (2-(1-(3,4,5-trichlorobenzyl)-1H-1,2,3-triazol-4-yl)imidazo[1,2-a]pyridin-7-yl)methanol; Homo sapiens [Lyn 2014]
- (2-[[(5-[[(4-fluoro-2-heptylphenyl)amino]methyl]thiophen-2-yl)carbonyl]amino]-1,3-thiazol-4-yl)acetic acid; Homo sapiens, Rattus norvegicus [Liu 2009]
- (2E)-3-(4-methoxyphenyl)-N-[5-[3-(trifluoromethyl)benzyl]-1,3-thiazol-2-yl]prop-2-enamide; Homo sapiens, Mus musculus [Uto 2009a]
- (2R)-2-hydroxy-N-[2-[3-methyl-2-oxo-7-[[3-(trifluoromethyl)benzyl]amino]quinoxalin-1(2H)-yl]ethyl]propanamide; Homo sapiens, Rattus norvegicus [Koltun 2009c]
- (2R)-N-[3-(3,4-dichlorobenzyl)-4-oxo-3,4-dihydroquinazolin-6-yl]-2-hydroxypropanamide; Homo sapiens, Rattus norvegicus [Koltun 2009b]
- (2S)-2-hydroxy-N-[2-[3-methyl-2-oxo-7-[[3-(trifluoromethyl)benzyl]amino]quinoxalin-1(2H)-yl]ethyl]propanamide; Homo sapiens, Rattus norvegicus [Koltun 2009c]
- (2S)-N-[3-(3,4-dichlorobenzyl)-4-oxo-3,4-dihydroquinazolin-6-yl]-2-hydroxypropanamide; Homo sapiens, Rattus norvegicus [Koltun 2009b]
- (3(2)R,3(5)S,5S)-5-(tert-butyl)-N-((1R,2S)-1-((cyclopropylsulfonyl)carbamoyl)-2-vinylcyclopropyl)-4,7-dioxo-2,8-dioxa-6-aza-1(1,7)-isoquinolina-3(2,1)-pyrrolidinacyclotridecaphane-3(5)-carboxamide; Homo sapiens [Lyn 2014]
- (3-[5-[(3S)-3-(2-bromo-5-fluorophenoxy)pyrrolidin-1-yl]-1,3,4-thiadiazol-2-yl]-1,2,4-oxadiazol-5-yl)methanol; Homo sapiens, Rattus norvegicus [Liu 2009]
- (4-[6-[4-(6-fluoro-2,3-dihydro-1H-indol-1-yl)piperidin-1-yl]pyridazin-3-yl]phenyl)methanol; Rattus norvegicus [Yang 2014]
- (5-(6-(3-(2-(trifluoromethyl)phenoxy)azetidin-1-yl)pyridazin-3-yl)-1,3,4-oxadiazol-2-yl)methanol; Homo sapiens [Lyn 2014]
- (5-(6-(4-(2-(trifluoromethyl)phenoxy)piperidin-1-yl)pyridazin-3-yl)-1,3,4-oxadiazol-2-yl)methanol; Homo sapiens [Lyn 2014]
- (5-(6-(4-(2-bromo-5-fluorophenoxy)piperidin-1-yl)pyridazin-3-yl)pyridin-3-yl)methanol; Homo sapiens [Lyn 2014]
- (5-[6-[3-(2-bromo-5-fluorophenoxy)azetidin-1-yl]pyridazin-3-yl]-1,3,4-oxadiazol-2-yl)methanol; Homo sapiens, Rattus norvegicus [Isabel 2011]
- (5-[6-[3-(2-bromophenoxy)azetidin-1-yl]pyridazin-3-yl]-1,3,4-oxadiazol-2-yl)methanol; Homo sapiens, Rattus norvegicus [Isabel 2011]
- (5-[6-[4-(6-fluoro-2,3-dihydro-1H-indol-1-yl)piperidin-1-yl]pyridazin-3-yl]pyridin-2-yl)methanol; Rattus norvegicus [Yang 2014]
- (5R)-5-(hydroxymethyl)-3-(6-[4-[2-(trifluoromethyl)phenoxy]piperidin-1-yl]pyridin-3-yl)-1,3-oxazolidin-2-one; Homo sapiens, Rattus norvegicus [Liu 2009]
- ([5-[4-(2-bromo-5-fluorophenoxy)piperidin-1-yl][1,3]thiazolo[5,4-d]pyrimidin-2-yl]amino)acetic acid; Homo sapiens, Rattus norvegicus [Ramtohul 2011]
- ([5-[4-(2-bromo-5-fluorophenoxy)piperidin-1-yl][1,3]thiazolo[5,4-d]pyrimidin-2-yl]oxy)acetic acid; Homo sapiens, Rattus norvegicus [Ramtohul 2011]
- (E)-N-(2-cyclopropylethyl)-N2-(pyridin-2-yl[4-[2-(trifluoromethyl)phenoxy]piperidin-1-yl]methylidene)glycinamide; Homo sapiens, Rattus norvegicus [Liu 2009]
- 1'-[6-(3-methyl-1,2,4-thiadiazol-5-yl)pyridazin-3-yl]-2,3-dihydrospiro[indene-1,4'-piperidine]; Homo sapiens, Rattus norvegicus [Liu 2009]
- 1,2 diglycerides (only slight depression); Bos taurus [McDonald 1973]
- 1-(1,3-thiazol-2-yl)-4-[[2-(trifluoromethyl)phenyl]carbonyl]piperazine; Rattus norvegicus [Li 2009a]
- 1-(1-[6-[1-(2-ethoxyethyl)-1H-pyrazol-4-yl]pyridazin-3-yl]piperidin-4-yl)-6-fluoro-2,3-dihydro-1H-indole; Rattus norvegicus [Yang 2014]
- 1-(1-[6-[4-(ethoxymethyl)-1H-pyrazol-1-yl]pyridazin-3-yl]piperidin-4-yl)-6-fluoro-2,3-dihydro-1H-indole; Rattus norvegicus [Yang 2014]
- 1-(2-[4-[2-(trifluoromethyl)phenoxy]piperidin-1-yl]-1,3-thiazol-5-yl)pyrrolidin-2-one; Homo sapiens, Rattus norvegicus [Ramtohul 2010]
- 1-(2-[4-[2-(trifluoromethyl)phenoxy]piperidin-1-yl]-1,3-thiazol-5-yl)urea; Rattus norvegicus [Ramtohul 2010]
- 1-[1-[6-(1-ethyl-1H-pyrazol-4-yl)pyridazin-3-yl]piperidin-4-yl]-6-fluoro-2,3-dihydro-1H-indole; Rattus norvegicus [Yang 2014]
- 1-[1-[6-(1-methyl-1H-pyrazol-4-yl)pyridazin-3-yl]piperidin-4-yl]-1H-indole; Rattus norvegicus [Yang 2014]
- 1-[1-[6-(1-methyl-1H-pyrazol-4-yl)pyridazin-3-yl]piperidin-4-yl]-2,3-dihydro-1H-indole; Rattus norvegicus [Yang 2014]
- 1-[1-[6-(1-methyl-1H-pyrazol-4-yl)pyridazin-3-yl]piperidin-4-yl]-6-(trifluoromethyl)-2,3-dihydro-1H-indole; Rattus norvegicus [Yang 2014]
- 1-[2-[3-methyl-2-oxo-7-[[3-(trifluoromethyl)benzyl]amino]quinoxalin-1(2H)-yl]ethyl]urea; Homo sapiens, Rattus norvegicus [Koltun 2009c]
- 1-[5-(1,2,4-oxadiazol-3-yl)-1,3-thiazol-2-yl]-4-[2-(trifluoromethyl)phenoxy]piperidine; Homo sapiens, Rattus norvegicus [Ramtohul 2010]
- 1-[5-(1,3,4-oxadiazol-2-yl)-1,3-thiazol-2-yl]-4-[2-(trifluoromethyl)phenoxy]piperidine; Homo sapiens, Rattus norvegicus [Ramtohul 2010]
- 1-[5-(1,3-oxazol-2-yl)-1,3-thiazol-2-yl]-4-[2-(trifluoromethyl)phenoxy]piperidine; Homo sapiens, Rattus norvegicus [Ramtohul 2010]
- 1-[5-(5-methyl-1,2,4-oxadiazol-3-yl)-1,3-thiazol-2-yl]-4-[2-(trifluoromethyl)phenoxy]piperidine; Homo sapiens, Rattus norvegicus [Ramtohul 2010]
- 1-[5-(5-methyl-1,3,4-thiadiazol-2-yl)-1,3-thiazol-2-yl]-4-[2-(trifluoromethyl)phenoxy]piperidine; Rattus norvegicus [Ramtohul 2010]
- 1-[5-(benzylcarbamoyl)-4-methyl-1,3-thiazol-2-yl]-N-(4-fluorobenzyl)-1H-1,2,3-triazole-4-carboxamide; Homo sapiens, Rattus norvegicus [Liu 2009]
- 1-hydroxy-3-[5-(6-[3-[2-(trifluoromethyl)benzyl]azetidin-1-yl]pyridazin-3-yl)-1,3,4-oxadiazol-2-yl]propan-2-one; Homo sapiens, Rattus norvegicus [Liu 2009]
- 2,3-Butanedione (reversible); Gallus gallus [Joshi 1981]
- 2,3-dihydroxy-N-[2-[3-methyl-2-oxo-7-[[3-(trifluoromethyl)benzyl]amino]quinoxalin-1(2H)-yl]ethyl]propanamide; Homo sapiens, Rattus norvegicus [Koltun 2009c]
- 2-(1-((2,2-difluorocyclopropyl)methyl)-5-oxo-1H-1,2,4-triazol-4(5H)-yl)-4-methyl-N-(pyridin-3-ylmethyl)thiazole-5-carboxamide; Homo sapiens, Mus musculus [Sun 2015]
- 2-(1-(1-(4-fluorophenyl)ethyl)-5-oxo-1H-1,2,4-triazol-4(5H)-yl)-4-methyl-N-(pyridin-2-ylmethyl)thiazole-5-carboxamide; Homo sapiens, Mus musculus [Sun 2015]
- 2-(1-(2-(4-fluorophenoxy)ethyl)-5-oxo-1H-1,2,4-triazol-4(5H)-yl)-4-methyl-N-(pyridin-3-ylmethyl)thiazole-5-carboxamide; Homo sapiens, Mus musculus [Sun 2015]
- 2-(1-(3,5-difluorobenzyl)-5-oxo-1H-1,2,4-triazol-4(5H)-yl)-4-methyl-N-(pyridin-3-ylmethyl)thiazole-5-carboxamide; Homo sapiens, Mus musculus [Sun 2015]
- 2-(1-(4-fluorobenzyl)-5-oxo-1H-1,2,4-triazol-4(5H)-yl)-4-methyl-N-((1-methyl-1H-imidazol-4-yl)methyl)thiazole-5-carboxamide; Homo sapiens, Mus musculus [Sun 2015]
- 2-(1-(4-fluorobenzyl)-5-oxo-1H-1,2,4-triazol-4(5H)-yl)-4-methyl-N-((1-methyl-1H-pyrazol-4-yl)methyl)thiazole-5-carboxamide; Homo sapiens, Mus musculus [Sun 2015]
- 2-(1-(4-fluorobenzyl)-5-oxo-1H-1,2,4-triazol-4(5H)-yl)-4-methyl-N-((2-methylthiazol-5-yl)methyl)thiazole-5-carboxamide; Homo sapiens, Mus musculus [Sun 2015]
- 2-(1-(4-fluorobenzyl)-5-oxo-1H-1,2,4-triazol-4(5H)-yl)-4-methyl-N-((3-methyl-1H-pyrazol-5-yl)methyl)-thiazole-5-carboxamide; Homo sapiens, Mus musculus [Sun 2015]
- 2-(1-(4-fluorobenzyl)-5-oxo-1H-1,2,4-triazol-4(5H)-yl)-4-methyl-N-((5-methylpyrazin-2-yl)methyl)thiazole-5-carboxamide; Homo sapiens, Mus musculus [Sun 2015]
- 2-(1-(4-fluorobenzyl)-5-oxo-1H-1,2,4-triazol-4(5H)-yl)-4-methyl-N-((6-(trifluoromethyl)pyridin-3-yl)methyl)-thiazole-5-carboxamide; Homo sapiens, Mus musculus [Sun 2015]
- 2-(1-(4-fluorobenzyl)-5-oxo-1H-1,2,4-triazol-4(5H)-yl)-4-methyl-N-(oxazol-2-ylmethyl)thiazole-5-carboxamide; Homo sapiens, Mus musculus [Sun 2015]
- 2-(1-(4-fluorobenzyl)-5-oxo-1H-1,2,4-triazol-4(5H)-yl)-4-methyl-N-(oxazol-4-ylmethyl)thiazole-5-carboxamide; Homo sapiens, Mus musculus [Sun 2015]
- 2-(1-(4-fluorobenzyl)-5-oxo-1H-1,2,4-triazol-4(5H)-yl)-4-methyl-N-(piperidin-3-ylmethyl)thiazole-5-carboxamide trifluoroacetic acid salt; Homo sapiens, Mus musculus [Sun 2015]
- 2-(1-(4-fluorobenzyl)-5-oxo-1H-1,2,4-triazol-4(5H)-yl)-4-methyl-N-(pyridin-2-ylmethyl)thiazole-5-carboxamide; Homo sapiens, Mus musculus [Sun 2015]
- 2-(1-(4-fluorobenzyl)-5-oxo-1H-1,2,4-triazol-4(5H)-yl)-4-methyl-N-(pyridin-3-ylmethyl)thiazole-5-carboxamide; Homo sapiens, Mus musculus [Sun 2015]
- 2-(1-(4-fluorobenzyl)-5-oxo-1H-1,2,4-triazol-4(5H)-yl)-4-methyl-N-(thiazol-2-ylmethyl)thiazole-5-carboxamide; Homo sapiens, Mus musculus [Sun 2015]
- 2-(1-(4-fluorobenzyl)-5-oxo-1H-1,2,4-triazol-4(5H)-yl)-4-methylthiazole-5-carboxamide; Homo sapiens, Mus musculus [Sun 2015]
- 2-(1-(cyclopropylmethyl)-5-oxo-1H-1,2,4-triazol-4(5H)-yl)-4-methyl-N-(pyridin-3-ylmethyl)thiazole-5-carboxamide; Homo sapiens, Mus musculus [Sun 2015]
- 2-(1-[6-[4-(6-fluoro-2,3-dihydro-1H-indol-1-yl)piperidin-1-yl]pyridazin-3-yl]-1H-pyrazol-4-yl)ethanol; Rattus norvegicus [Yang 2014]
- 2-(2'-chlorobiphenyl-4-yl)-6-(methylsulfonyl)-1H-benzimidazole; Homo sapiens, Rattus norvegicus [Powell 2010]
- 2-(2'-fluorobiphenyl-4-yl)-1-methyl-5-(methylsulfonyl)-2,3-dihydro-1H-benzimidazole; Rattus norvegicus [Powell 2010]
- 2-(2'-fluorobiphenyl-4-yl)-1H-benzimidazole-6-sulfonamide; Homo sapiens, Rattus norvegicus [Powell 2010]
- 2-(2'-fluorobiphenyl-4-yl)-6-(methylsulfanyl)-1H-benzimidazole; Rattus norvegicus [Powell 2010]
- 2-(2'-fluorobiphenyl-4-yl)-6-(methylsulfinyl)-1H-benzimidazole; Homo sapiens, Rattus norvegicus [Powell 2010]
- 2-(2'-fluorobiphenyl-4-yl)-6-(methylsulfonyl)-1H-benzimidazole; Homo sapiens, Rattus norvegicus [Powell 2010]
- 2-(2'-fluorobiphenyl-4-yl)-6-(methylsulfonyl)-1H-imidazo[4,5-b]pyridine; Homo sapiens, Rattus norvegicus [Powell 2010]
- 2-(2'-fluorobiphenyl-4-yl)-N,N-dimethyl-1H-benzimidazole-6-sulfonamide; Rattus norvegicus [Powell 2010]
- 2-(2'-methylbiphenyl-4-yl)-6-(methylsulfonyl)-1H-benzimidazole; Rattus norvegicus [Powell 2010]
- 2-(2-cyclopropylethyl)-5-(4-[[2-(trifluoromethyl)phenyl]carbonyl]piperazin-1-yl)-1H-isoindole-1,3(2H)-dione; Homo sapiens, Rattus norvegicus [Liu 2009]
- 2-(3'-chloro-2'-fluorobiphenyl-4-yl)-6-(methylsulfonyl)-1H-benzimidazole; Rattus norvegicus [Powell 2010]
- 2-(3'-chlorobiphenyl-4-yl)-6-(methylsulfonyl)-1H-benzimidazole; Homo sapiens, Rattus norvegicus [Powell 2010]
- 2-(3'-fluorobiphenyl-4-yl)-6-(methylsulfonyl)-1H-benzimidazole; Homo sapiens, Rattus norvegicus [Powell 2010]
- 2-(3'-methylbiphenyl-4-yl)-6-(methylsulfonyl)-1H-benzimidazole; Rattus norvegicus [Powell 2010]
- 2-(4'-fluorobiphenyl-4-yl)-6-(methylsulfonyl)-1H-benzimidazole; Rattus norvegicus [Powell 2010]
- 2-(4-[6-[4-(6-fluoro-2,3-dihydro-1H-indol-1-yl)piperidin-1-yl]pyridazin-3-yl]-1H-pyrazol-1-yl)-N-methylacetamide; Rattus norvegicus [Yang 2014]
- 2-(4-[6-[4-(6-fluoro-2,3-dihydro-1H-indol-1-yl)piperidin-1-yl]pyridazin-3-yl]-1H-pyrazol-1-yl)ethanol; Rattus norvegicus [Yang 2014]
- 2-(4-[[2-(trifluoromethyl)phenyl]carbonyl]piperazin-1-yl)-1,3-thiazole-5-carboxamide (MF-152); Rattus norvegicus, Homo sapiens, Mus musculus [Li 2009a, Uto 2010]
- 2-(4-[[2-(trifluoromethyl)phenyl]carbonyl]piperazin-1-yl)-1,3-thiazole-5-carboxylic acid; Rattus norvegicus [Li 2009a]
- 2-(4-[[2-(trifluoromethyl)phenyl]sulfanyl]piperidin-1-yl)-1,3-thiazole-5-carboxamide; Homo sapiens, Rattus norvegicus [Ramtohul 2010]
- 2-(4-[[5-(hexylamino)-2-(trifluoromethyl)phenyl]carbonyl]piperazin-1-yl)-N-pentylpyridine-4-carboxamide; Homo sapiens, Rattus norvegicus [Liu 2009]
- 2-(4-phenoxyphenyl)-N-(1,3-thiazol-2-ylmethyl)-1H-benzimidazole-5-carboxamide; Rattus norvegicus [Matter 2013]
- 2-(4-phenoxyphenyl)-N-(2-phenylethyl)-1H-benzimidazole-5-carboxamide; Rattus norvegicus [Matter 2013]
- 2-(5'-chloro-2'-fluorobiphenyl-4-yl)-6-(methylsulfonyl)-1H-benzimidazole; Rattus norvegicus [Powell 2010]
- 2-(5-[1-[(2,5-dichlorophenyl)carbonyl]piperidin-4-ylidene]-2,4-dioxo-1,3-thiazolidin-3-yl)-N-pentylacetamide; Homo sapiens, Rattus norvegicus [Liu 2009]
- 2-([2-[4-(2-chloro-3,5-difluorophenoxy)piperidin-1-yl]-2-oxoethyl]amino)-N-methylbenzamide; Homo sapiens, Rattus norvegicus [Liu 2009]
- 2-([2-[4-(2-chlorophenoxy)piperidin-1-yl]-2-oxoethyl]amino)-N-phenylbenzamide; Homo sapiens [Zhao 2007]
- 2-(biphenyl-4-yl)-6-(methylsulfonyl)-1H-benzimidazole; Homo sapiens, Rattus norvegicus [Powell 2010]
- 2-(biphenyl-4-yl)-7-(methylsulfonyl)imidazo[1,2-a]pyridine; Homo sapiens, Rattus norvegicus [Powell 2010]
- 2-(thiophen-2-yl)-N-(2-[4-[2-(trifluoromethyl)benzoyl]piperazin-1-yl]-1H-benzimidazol-5-yl)acetamide; Rattus norvegicus [Matter 2013]
- 2-[(2,5-dichlorophenoxy)methyl]-N-[4-(1H-pyrazol-1-ylmethyl)phenyl]pyridine-4-carboxamide; Homo sapiens, Rattus norvegicus [Liu 2009]
- 2-[(2-oxo-2-[4-[2-(trifluoromethyl)phenoxy]piperidin-1-yl]ethyl)amino]benzamide; Homo sapiens, Rattus norvegicus [Liu 2009]
- 2-[(3S)-3-[2-(trifluoromethyl)phenoxy]pyrrolidin-1-yl]-1,3-thiazole-5-carboxamide; Homo sapiens, Rattus norvegicus [Ramtohul 2010]
- 2-[1-[2-(4-fluorophenyl)ethyl]-1H-1,2,3-triazol-4-yl]-4-methyl-N-(pyridin-3-ylmethyl)-1,3-thiazole-5-carboxamide; Homo sapiens, Rattus norvegicus [Liu 2009]
- 2-[3-(4-fluorobenzyl)-2-oxo-2,3-dihydro-1H-imidazol-1-yl]-N-(pyridin-3-ylmethyl)-4-(trifluoromethyl)-1,3-thiazole-5-carboxamide; Homo sapiens, Rattus norvegicus [Liu 2009]
- 2-[4-(2-bromo-5-fluorophenoxy)piperidin-1-yl]-1,3-benzothiazole; Homo sapiens, Rattus norvegicus [Ramtohul 2011]
- 2-[4-(2-chlorophenoxy)phenyl]-N-(1,3-thiazol-2-ylmethyl)-1H-benzimidazole-5-carboxamide; Rattus norvegicus [Matter 2013]
- 2-[4-(2-chlorophenoxy)phenyl]-N-(2-cyclopropylethyl)-1H-benzimidazole-5-carboxamide; Rattus norvegicus [Matter 2013]
- 2-[4-(2-chlorophenoxy)phenyl]-N-(3-methylbutyl)-1H-benzimidazole-5-carboxamide; Rattus norvegicus [Matter 2013]
- 2-[4-(2-chlorophenoxy)phenyl]-N-[(5-chlorothiophen-2-yl)methyl]-1H-benzimidazole-5-carboxamide; Rattus norvegicus [Matter 2013]
- 2-[4-(furan-3-yl)phenyl]-6-(methylsulfonyl)-1H-benzimidazole; Homo sapiens, Rattus norvegicus [Powell 2010]
- 2-[4-(phenylcarbonyl)piperazin-1-yl]-1,3-thiazole-5-carboxamide; Rattus norvegicus [Li 2009a]
- 2-[4-[2-(trifluoromethyl)benzoyl]piperazin-1-yl]-1,3-thiazole-5-carboxamide; Homo sapiens, Rattus norvegicus [Ramtohul 2010, Ramtohul 2011]
- 2-[4-[2-(trifluoromethyl)benzyl]piperazin-1-yl]-1,3-thiazole-5-carboxamide; Homo sapiens, Rattus norvegicus [Ramtohul 2010]
- 2-[4-[2-(trifluoromethyl)phenoxy]piperidin-1-yl]-1,3-thiazole-4-carboxamide; Homo sapiens, Rattus norvegicus [Ramtohul 2010]
- 2-[4-[2-(trifluoromethyl)phenoxy]piperidin-1-yl]-1,3-thiazole-5-carboxamide; Homo sapiens, Rattus norvegicus [Ramtohul 2010]
- 2-[4-[2-(trifluoromethyl)phenoxy]piperidin-1-yl]-1,3-thiazole-5-sulfonamide; Homo sapiens, Rattus norvegicus [Ramtohul 2010]
- 2-[4-[2-(trifluoromethyl)phenoxy]piperidin-1-yl]-1,4,5,9-tetrahydro-6H-purin-6-one; Homo sapiens, Rattus norvegicus [Ramtohul 2011]
- 2-[4-[2-(trifluoromethyl)phenoxy]piperidin-1-yl]-9H-purin-8-ol; Homo sapiens, Rattus norvegicus [Ramtohul 2011]
- 2-[4-[2-(trifluoromethyl)phenoxy]piperidin-1-yl]-9H-purine; Homo sapiens, Rattus norvegicus [Ramtohul 2011]
- 2-[4-[2-(trifluoromethyl)phenoxy]piperidin-1-yl][1,3]thiazolo[4,5-b]pyridine; Homo sapiens, Rattus norvegicus [Ramtohul 2011]
- 2-[4-[2-(trifluoromethyl)phenoxy]piperidin-1-yl][1,3]thiazolo[4,5-d]pyrimidin-7(6H)-one; Homo sapiens, Rattus norvegicus [Ramtohul 2011]
- 2-[4-[2-(trifluoromethyl)phenoxy]piperidin-1-yl][1,3]thiazolo[4,5-d]pyrimidin-7-amine; Homo sapiens, Rattus norvegicus [Liu 2009, Ramtohul 2011]
- 2-[4-[2-(trifluoromethyl)phenoxy]piperidin-1-yl][1,3]thiazolo[5,4-c]pyridin-4(5H)-one; Homo sapiens, Rattus norvegicus [Ramtohul 2011]
- 2-[5-(2-fluorophenyl)pyridin-2-yl]-6-(methylsulfonyl)-1H-benzimidazole; Rattus norvegicus [Powell 2010]
- 2-[6-(2-fluorophenyl)pyridin-3-yl]-6-(methylsulfonyl)-1H-benzimidazole; Homo sapiens, Rattus norvegicus [Powell 2010]
- 2-acetyl-N-[1-(3,4-dichlorobenzyl)-1H-pyrazol-4-yl]-1,2,3,4-tetrahydroisoquinoline-6-carboxamide; Homo sapiens, Rattus norvegicus [Liu 2009]
- 2-benzamido-4-methyl-N-phenylthiazole-5-carboxamide; Mus musculus [Sun 2015]
- 2-hydroxy-N-[2-[2-oxo-3-(trifluoromethyl)-7-[[3-(trifluoromethyl)benzyl]amino]quinoxalin-1(2H)-yl]ethyl]acetamide; Homo sapiens, Rattus norvegicus [Koltun 2009c]
- 2-hydroxy-N-[2-[3-(1-methylethyl)-2-oxo-7-[[3-(trifluoromethyl)benzyl]amino]quinoxalin-1(2H)-yl]ethyl]acetamide; Homo sapiens, Rattus norvegicus [Koltun 2009c]
- 2-hydroxy-N-[2-[3-methyl-2-oxo-7-[[3-(trifluoromethyl)benzyl]amino]quinoxalin-1(2H)-yl]ethyl]acetamide; Homo sapiens, Rattus norvegicus [Koltun 2009c]
- 2-hydroxy-N-[2-[3-methyl-2-oxo-7-[[3-(trifluoromethyl)benzyl]amino]quinoxalin-1(2H)-yl]ethyl]acetamide (CVT-12,012); Homo sapiens, Mus musculus [Uto 2010]
- 2-hydroxy-N-[4-oxo-3-[3-(trifluoromethyl)benzyl]-3,4-dihydroquinazolin-6-yl]acetamide; Homo sapiens, Rattus norvegicus [Koltun 2009b]
- 2-hydroxy-N-[4-oxo-3-[4-(trifluoromethyl)benzyl]-3,4-dihydroquinazolin-6-yl]acetamide; Homo sapiens, Rattus norvegicus [Koltun 2009b]
- 2-mercaptoethanol; Mycolicibacterium phlei [Fulco 1964]
- 3,4-bis(2-hydroxyethoxy)-N-[5-[3-(trifluoromethyl)benzyl]-1,3-thiazol-2-yl]benzamide; Homo sapiens, Mus musculus [Uto 2009b]

References:
[Fulco 1964] Fulco, A.J.; Bloch, K. Cofactor requirements for the formation of DELTA9-unsaturated fatty acids in Mycobacterium phlei (1964), J. Biol. Chem., 239, 993-997.
[Oshino 1971] Oshino, N.; Imai, Y.; Sato, R. A function of cytochrome b5 in fatty acid desaturation by rat liver microsomes (1971), J. Biochem., 69, 155-167.
[Strittmatter 1974] Strittmatter, P.; Spatz, L.; Corcoran, D.; Rogers, M.J.; Setlow, B.; Redline, R. Purification and properties of rat liver microsomal stearyl coenzyme A desaturase (1974), Proc. Natl. Acad. Sci. USA, 71, 4565-4569.
[Joshi 1981] Joshi, V.C.; Prasad, M.R.; Sreekrishna, K. Terminal enzyme of stearoyl-CoA desaturation from chicken liver (1981), Methods Enzymol., 71, 252-258.
[Jones 1981] Jones, D.P.; Gaylor, J.L. A non-substrate-binding protein that stimulates microsomal stearyl-CoA desaturase (1981), Methods Enzymol., 71, 258-263.
[Strittmatter 1978] Strittmatter, P.; Enoch, H.G. Purification of stearyl-CoA desaturase from liver (1978), Methods Enzymol., 52, 188-193.
[Foot 1983] Foot, M.; Jeffcoat, R.; Russell, N. Some properties, including the substrate in vivo, of the DELTA9-desaturase in Micrococcus cryophilus (1983), Biochem. J., 209, 345-353.
[Wilson 1978] Wilson, A.C.; Miller, R.W. Growth temperature-dependent stearoyl coenzyme A desaturase activity of Fusarium oxysporum microsomes (1978), Can. J. Biochem., 56, 1109-1114.
[Sreekrishna 1980] Sreekrishna, K.; Joshi, V.C. Inhibition of the microsomal stearoyl coenyme A desaturation by divalent copper and its chelates (1980), Biochim. Biophys. Acta, 619, 267-273.
[Scott 1979] Scott, W.; Foote, J.L. The inhibition of stearoyl-coenzyme A desaturase by phenyllactate and phenylpyruvate (1979), Biochim. Biophys. Acta, 573, 197-200.
[Jeffcoat 1977a] Jeffcoat, R.; Brawn, P.R.; Safford, R.; James, A.T. Properties of rat liver microsomal stearoyl-coenzyme A desaturase (1977), Biochem. J., 161, 431-437.
[Jeffcoat 1977b] Jeffcoat, R. The physiological role and control of mammalian fatty acyl-coenzyme A desaturases (1977), Biochem. Soc. Trans., 5, 811-818.
[Prasad 1979] Prasad, M.R.; Joshi, V.C. Purification and properties of hen liver microsomal terminal enzyme involved in stearoyl coenzyme A desaturation and its quantitation in neonatal chicks (1979), J. Biol. Chem., 254, 6362-6369.
[Ghesquier 1983] Ghesquier, D.; Carreau, J.P.; Robert, J.C.; Abastado, M.; Cheret, A.M.; Lewin, M.J.M. Cytochrome b5-dependent DELTA9 desaturation of fatty acids in gastric microsomes (1983), Biochim. Biophys. Acta, 751, 349-354.
[McDonald 1973] McDonald, T.M.; Kinsella, J.E. Stearyl-CoA desaturase of bovine mammary microsomes (1973), Arch. Biochem. Biophys., 156, 223-231.
[Trueman 2000] Trueman, R.J.; Tiku, P.E.; Caddick, M.X.; Cossins, A.R. Thermal thresholds of lipid restructuring and DELTA9-desaturase expression in the liver of carp (Cyprinus carpio L.) (2000), J. Exp. Biol., 203, 641-650.
[Griffiths 1998] Griffiths, G.; Griffiths, W.T.; Stobart, A.K. DELTA-9 desaturase activity in developing cotyledons of sunflower (Helianthus annuus. L) (1998), Phytochemistry, 48, 261-267.
[Macartney 1996] Macartney, A.I.; Tiku, P.E.; Cossins, A.R. An isothermal induction of DELTA9-desaturase in cultured carp hepatocytes (1996), Biochim. Biophys. Acta, 1302, 207-216.
[Yang 1999] Yang, Y.S.; Broadwater, J.A.; Pulver, S.C.; Fox, B.G.; Solomon, E.I. Circular dichroism and magnetic circular dichroism studies of the reduced binuclear non-heme iron site of stearoyl-ACP DELTA9-desaturase: substrate binding and comparison to ribonucleotide reductase (1999), J. Am. Chem. Soc., 121, 2770-2783.
[Awad 2004b] Awad, A.C.; Shin, H.S.; Romsos, D.R.; Gray, J.I. Desaturation of myristoyl-CoA to myristoleoyl-CoA by hen liver microsomal DELTA9-desaturase (2004), J. Agric. Food Chem., 52, 4234-4239.
[Dobrzyn 2006a] Dobrzyn, P.; Dobrzyn, A. Stearoyl-CoA desaturase: a new therapeutic target of liver steatosis (2006), Drug Develop. Res., 67, 643-650.
[Shingfield 2006] Shingfield, K.J.; Toivonen, V.; Vanhatalo, A.; Huhtanen, P.; Griinari, J.M. Short communication: indigestible markers reduce the mammary DELTA9-desaturase index and alter the milk fatty acid composition in cows (2006), J. Dairy Sci., 89, 3006-3010.
[Chong 2008] Chong, M.F.; Hodson, L.; Bickerton, A.S.; Roberts, R.; Neville, M.; Karpe, F.; Frayn, K.N.; Fielding, B.A. Parallel activation of de novo lipogenesis and stearoyl-CoA desaturase activity after 3 d of high-carbohydrate feeding (2008), Am. J. Clin. Nutr., 87, 817-823.
[Zhao 2007] Zhao, H.; Serby, M.D.; Smith, H.T.; Cao, N.; Suhar, T.S.; Surowy, T.K.; Camp, H.S.; Collins, C.A.; Sham, H.L.; Liu, G. Discovery of 1-(4-phenoxypiperidin-1-yl)-2-arylaminoethanone stearoyl-CoA desaturase 1 inhibitors (2007), Bioorg. Med. Chem. Lett., 17, 3388-3391.
[Xin 2008] Xin, Z.; Zhao, H.; Serby, M.D.; Liu, B.; Liu, M.; Szczepankiewicz, B.G.; Nelson, L.T.; Smith, H.T.; Suhar, T.S.; Janis, R.S.; Cao, N.; Camp, H.S.; Collins, C.A.; Sham, H.L.; Surowy, T.K.; Liu, G. Discovery of piperidine-aryl urea-based stearoyl-CoA desaturase 1 inhibitors (2008), Bioorg. Med. Chem. Lett., 18, 4298-4302.
[Christianson 2008] Christianson, J.L.; Nicoloro, S.; Straubhaar, J.; Czech, M.P. Stearoyl-CoA desaturase 2 is required for peroxisome proliferator-activated receptor gamma expression and adipogenesis in cultured 3T3-L1 cells (2008), J. Biol. Chem., 283, 2906-2916.
[Major 2008] Major, C.A.; Ryan, K.; Bennett, A.J.; Lock, A.L.; Bauman, D.E.; Salter, A.M. Inhibition of stearoyl CoA desaturase activity induces hypercholesterolemia in the cholesterol-fed hamster (2008), J. Lipid Res., 49, 1456-1465.
[Liu 2007] Liu, G.; Lynch, J.K.; Freeman, J.; Liu, B.; Xin, Z.; Zhao, H.; Serby, M.D.; Kym, P.R.; Suhar, T.S.; Smith, H.T.; Cao, N.; Yang, R.; Janis, R.S.; Krauser, J.A.; Cepa, S.P.; Beno, D.W.; Sham, H.L.; Collins, C.A.; Surowy, T.K.; Camp, H.S. Discovery of potent, selective, orally bioavailable stearoyl-CoA desaturase 1 inhibitors (2007), J. Med. Chem., 50, 3086-3100.
[Toyama 2007] Toyama, T.; Kudo, N.; Mitsumoto, A.; Hibino, Y.; Tsuda, T.; Kawashima, Y. Stearoyl-CoA desaturase activity is elevated by the suppression of its degradation by clofibric acid in the liver of rats (2007), J. Pharmacol. Sci., 103, 383-390.
[Goren 2008] Goren, M.A.; Fox, B.G. Wheat germ cell-free translation, purification, and assembly of a functional human stearoyl-CoA desaturase complex (2008), Protein Expr. Purif., 62, 171-178.
[Paton 2009] Paton, C.M.; Ntambi, J.M. Biochemical and physiological function of stearoyl-CoA desaturase (2009), Am. J. Physiol. Endocrinol. Metab., 297, E28-E37.
[Koltun 2009b] Koltun, D.O.; Vasilevich, N.I.; Parkhill, E.Q.; Glushkov, A.I.; Zilbershtein, T.M.; Mayboroda, E.I.; Boze, M.A.; Cole, A.G.; Henderson, I.; Zautke, N.A.; Brunn, S.A.; Chu, N.; Hao, J.; Mollova, N.; Leung, K.; Chisholm, J.W.; Zablocki, J. Orally bioavailable, liver-selective stearoyl-CoA desaturase (SCD) inhibitors (2009), Bioorg. Med. Chem. Lett., 19, 3050-3053.
[Koltun 2009c] Koltun, D.O.; Zilbershtein, T.M.; Migulin, V.A.; Vasilevich, N.I.; Parkhill, E.Q.; Glushkov, A.I.; McGregor, M.J.; Brunn, S.A.; Chu, N.; Hao, J.; Mollova, N.; Leung, K.; Chisholm, J.W.; Zablocki, J. Potent, orally bioavailable, liver-selective stearoyl-CoA desaturase (SCD) inhibitors (2009), Bioorg. Med. Chem. Lett., 19, 4070-4074.
[Uto 2009a] Uto, Y.; Ogata, T.; Harada, J.; Kiyotsuka, Y.; Ueno, Y.; Miyazawa, Y.; Kurata, H.; Deguchi, T.; Watanabe, N.; Takagi, T.; Wakimoto, S.; Okuyama, R.; Abe, M.; Kurikawa, N.; Kawamura, S.; Yamato, M.; Osumi, J. Novel and potent inhibitors of stearoyl-CoA desaturase-1. Part I: Discovery of 3-(2-hydroxyethoxy)-4-methoxy-N-[5-(3-trifluoromethylbenzyl)thiazol-2-yl]benzamide (2009), Bioorg. Med. Chem. Lett., 19, 4151-4158.
[Uto 2009b] Uto, Y.; Ogata, T.; Kiyotsuka, Y.; Miyazawa, Y.; Ueno, Y.; Kurata, H.; Deguchi, T.; Yamada, M.; Watanabe, N.; Takagi, T.; Wakimoto, S.; Okuyama, R.; Konishi, M.; Kurikawa, N.; Kono, K.; Osumi, J. Novel and potent inhibitors of stearoyl-CoA desaturase-1. Part II: Identification of 4-ethylamino-3-(2-hydroxyethoxy)-N-[5-(3-trifluoromethylbenzyl)thiazol-2-yl]benzamide and its biological evaluation (2009), Bioorg. Med. Chem. Lett., 19, 4159-4166.
[Li 2009a] Li, C.S.; Belair, L.; Guay, J.; Murgasva, R.; Sturkenboom, W.; Ramtohul, Y.K.; Zhang, L.; Huang, Z. Thiazole analog as stearoyl-CoA desaturase 1 inhibitor (2009), Bioorg. Med. Chem. Lett., 19, 5214-5217.
[Uto 2010] Uto, Y.; Ogata, T.; Kiyotsuka, Y.; Ueno, Y.; Miyazawa, Y.; Kurata, H.; Deguchi, T.; Watanabe, N.; Konishi, M.; Okuyama, R.; Kurikawa, N.; Takagi, T.; Wakimoto, S.; Ohsumi, J. Novel benzoylpiperidine-based stearoyl-CoA desaturase-1 inhibitors: Identification of 6-[4-(2-methylbenzoyl)piperidin-1-yl]pyridazine-3-carboxylic acid (2-hydroxy-2-pyridin-3-ylethyl)amide and its plasma triglyceride-lowering effects in Zucker fatty rats (2010), Bioorg. Med. Chem. Lett., 20, 341-345.
[Kotronen 2009] Kotronen, A.; Seppaenen-Laakso, T.; Westerbacka, J.; Kiviluoto, T.; Arola, J.; Ruskeepaeae, A.L.; Oresic, M.; Yki-Jaervinen, H. Hepatic stearoyl-CoA desaturase (SCD)-1 activity and diacylglycerol but not ceramide concentrations are increased in the nonalcoholic human fatty liver (2009), Diabetes, 58, 203-208.
[Liu 2009] Liu, G. Stearoyl-CoA desaturase inhibitors: update on patented compounds (2009), Expert Opin. Ther. Pat., 19, 1169-1191.
[Taugbol 2008] Taugbol, O.; Karlengen, I.J.; Bolstad, T.; Aastveit, A.H.; Harstad, O.M. Cobalt supplied per os reduces the mammary DELTA9-desaturase index of bovine milk (2008), J. Anim. Sci., 86, 3062-3068.
[Wu 2010] Wu, Z.; Li, D.; Gou, K. Overexpression of stearoyl-CoA desaturase-1 results in an increase of conjugated linoleic acid (CLA) and n-7 fatty acids in 293 cells (2010), Biochem. Biophys. Res. Commun., 398, 473-476.
[Ramtohul 2010] Ramtohul, Y.K.; Black, C.; Chan, C.C.; Crane, S.; Guay, J.; Guiral, S.; Huang, Z.; Oballa, R.; Xu, L.J.; Zhang, L.; Li, C.S. SAR and optimization of thiazole analogs as potent stearoyl-CoA desaturase inhibitors (2010), Bioorg. Med. Chem. Lett., 20, 1593-1597.
[Powell 2010] Powell, D.A.; Ramtohul, Y.; Lebrun, M.E.; Oballa, R.; Bhat, S.; Falgueyret, J.P.; Guiral, S.; Huang, Z.; Skorey, K.; Tawa, P.; Zhang, L. 2-Aryl benzimidazoles: human SCD1-specific stearoyl coenzyme-A desaturase inhibitors (2010), Bioorg. Med. Chem. Lett., 20, 6366-6369.
[Isabel 2011] Isabel, E.; Powell, D.A.; Black, W.C.; Chan, C.C.; Crane, S.; Gordon, R.; Guay, J.; Guiral, S.; Huang, Z.; Robichaud, J.; Skorey, K.; Tawa, P.; Xu, L.; Zhang, L.; Oballa, R. Biological activity and preclinical efficacy of azetidinyl pyridazines as potent systemically-distributed stearoyl-CoA desaturase inhibitors (2011), Bioorg. Med. Chem. Lett., 21, 479-483.
[Ramtohul 2011] Ramtohul, Y.K.; Powell, D.; Leclerc, J.P.; Leger, S.; Oballa, R.; Black, C.; Isabel, E.; Li, C.S.; Crane, S.; Robichaud, J.; Guay, J.; Guiral, S.; Zhang, L.; Huang, Z. Bicyclic heteroaryl inhibitors of stearoyl-CoA desaturase: from systemic to liver-targeting inhibitors (2011), Bioorg. Med. Chem. Lett., 21, 5692-5696.
[Matter 2013] Matter, H.; Zoller, G.; Herling, A.W.; Sanchez-Arias, J.A.; Philippo, C.; Namane, C.; Kohlmann, M.; Pfenninger, A.; Voss, M.D. Benzimidazole-carboxamides as potent and bioavailable stearoyl-CoA desaturase (SCD1) inhibitors from ligand-based virtual screening and chemical optimization (2013), Bioorg. Med. Chem. Lett., 23, 1817-1822.
[Yang 2014] Yang, S.M.; Tang, Y.; Rano, T.; Lu, H.; Kuo, G.H.; Gaul, M.D.; Li, Y.; Ho, G.; Lang, W.; Conway, J.G.; Liang, Y.; Lenhard, J.M.; Demarest, K.T.; Murray, W.V. 4-Bicyclic heteroaryl-piperidine derivatives as potent, orally bioavailable stearoyl-CoA desaturase-1 (SCD1) inhibitors: Part 2. Pyridazine-based analogs (2014), Bioorg. Med. Chem. Lett., 24, 1437-1441.
[Koeberle 2016] Koeberle, A.; Loeser, K.; Thuermer, M. Stearoyl-CoA desaturase-1 and adaptive stress signaling (2016), Biochim. Biophys. Acta, 1861, 1719-1726 .
[Sun 2015] Sun, S.; Zhang, Z.; Pokrovskaia, N.; Chowdhury, S.; Jia, Q.; Chang, E.; Khakh, K.; Kwan, R.; McLaren, D.G.; Radomski, C.C.; Ratkay, L.G.; Fu, J.; Dales, N.A.; Winther, M.D. Discovery of triazolone derivatives as novel, potent stearoyl-CoA desaturase-1 (SCD1) inhibitors (2015), Bioorg. Med. Chem., 23, 455-465 .
[Bai 2015] Bai, Y.; McCoy, J.G.; Levin, E.J.; Sobrado, P.; Rajashankar, K.R.; Fox, B.G.; Zhou, M. X-ray structure of a mammalian stearoyl-CoA desaturase (2015), Nature, 524, 252-256 .
[Poliakov 2017] Poliakov, E.; Samuel, W.; Duncan, T.; Gutierrez, D.B.; Mata, N.L.; Redmond, T.M. Inhibitory effects of fenretinide metabolites N-[4-methoxyphenyl]retinamide (MPR) and 4-oxo-N-(4-hydroxyphenyl)retinamide (3-keto-HPR) on fenretinide molecular targets beta-carotene oxygenase 1, stearoyl-CoA desaturase 1 and dihydroceramide DELTA4-desaturase 1 (2017), PLoS ONE, 12, e0176487 .
[Lyn 2014] Lyn, R.K.; Singaravelu, R.; Kargman, S.; OHara, S.; Chan, H.; Oballa, R.; Huang, Z.; Jones, D.M.; Ridsdale, A.; Russell, R.S.; Partridge, A.W.; Pezacki, J.P. Stearoyl-CoA desaturase inhibition blocks formation of hepatitis C virus-induced specialized membranes (2014), Sci. Rep., 4, 4549 .